Organism: Homo sapiens

Regulation collected from pathway and interaction resources:
1. WEE1 (Wee1-like protein kinase) inhibits [this gene product] [HINT, HPRD, HPRD-phos, NCI-PID, PhosphoNetworks, PhosphoPoint, PhosphoSite, REACH, RLIMS-P, Reactome, SIGNOR, SPIKE, Sparser, Wang, iPTMnet, phosphoELM; PMID 11751453, 15070733, 19858290, 27196765, 9268380, 10564259, 16497976, 17016520, 18452278, 18669648, 18691976, 19413330, 19415658, 19651622, 19901323, 20058876, 20068231, 8084605, 12186947, 8428596, 15592455, 15964826, 16083285, 17192257, 7743995, 8578591, 9001210, 96108162, 10209262, 10214922, 10896159, 11063929, 11202906, 11527575, 11730318, 11807090, 1384126, 14972559, 15335752, 15350223, 15629716, 15837193, 16085357, 16096060, 17110335, 17419986, 17480229, 17718912, 18378775, 18385244, 18469858, 19305423, 19821025, 20347419, 20406171, 20465818, 20498628, 20530684, 20609246, 20813250, 21389100, 21660227, 22072567, 22084378, 22112940, 22494620, 22546375, 22770610, 22836368, 23051732, 23166842, 23410205, 23494566, 23537585, 23727417, 23741412, 23780887, 24136233, 24143279, 24415942, 24536047, 24630986, 24651440, 24666614, 24716182, 24906315, 24910099, 24927813, 24970150, 25174607, 25283841, 25301733, 25344910, 25361894, 25458954, 25492408, 25609063, 25733813, 25774168, 25849598, 25914884, 25940704, 26006103, 26025928, 26057002, 26081366, 26131711, 26658951, 26804466, 26899266, 26946228, 27067599, 27196784, 27532275, 27669826, 27690219, 27878946, 28126323, 28264028, 28396830, 28539822, 28723571, 28928160, 28984489, 29044141, 29071385, 29168755, 29217775, 29337271, 29500418, 29735549, 29883531, 29930204, 30344937, 30400903, 30449668, 30482772, 30754676, 30755439, 30871385, 30872646, 31347653, 31427973, 31835586, 31836849, 31979075, 32144855, 32183020, 32351703, 32440210, 32493932, 32548115, 32610611, 32637030, 33008060, 33320980, 33335095, 33349623, 33672917, 33779025, 33796458, 33805672, 33842483, 33928091, 34359636, 7749193, 7774574, 8402895, 8548828, 8972180, 9552418, 18285803]
2. PKMYT1 (Membrane-associated tyrosine- and threonine-specific cdc2-inhibitory kinase) inhibits [this gene product] [ACSN, HINT, HPRD, HPRD-phos, IntAct, KEGG, PhosphoPoint, PhosphoSite, REACH, RLIMS-P, Reactome, SIGNOR, SPIKE, Sparser, Wang, dbPTM, iPTMnet, phosphoELM; PMID 10373560, 10504341, 12738781, 12814430, 9001210, 25852190, 32707033, 33961781, 35271311, 9268380, 16497976, 17016520, 18452278, 18669648, 18691976, 19413330, 19415658, 19651622, 19901323, 20058876, 20068230, 20068231, 8084605, 12912980, 10564259, 12186947, 15592455, 15964826, 16083285, 7743995, 8428596, 96108162, 10209160, 11202906, 11730318, 11807090, 12049736, 14972559, 15843380, 17480229, 20362450, 20419782, 20798132, 22494620, 23166842, 23410205, 23494566, 24381593, 24536047, 24630986, 24651440, 24906315, 25174607, 25344910, 25435947, 25609063, 25849598, 26131711, 26899266, 28539822, 28723571, 29071385, 29168755, 30344937, 30482772, 30754676, 30871385, 31979075, 32440210, 32508972, 33363163, 33805672, 9552418, 17145710, 15951569, 17192257, 17487921, 18083107, 19369195, 19534553, 19690332, 19917613, 20360007, 7569953]
3. MYT1 (Myelin transcription factor 1) inhibits [this gene product] [Cui2007, HPRD, HPRD-phos, InnateDB, KEGG, PhosphoSite, REACH, RLIMS-P, SPIKE, Sparser, Wang, iPTMnet, phosphoELM; PMID 18452278, 18669648, 18691976, 19413330, 19415658, 19651622, 19901323, 20068230, 20068231, 9001210, 9268380, 10504341, 12912980, 16083285, 10209160, 11202906, 11730318, 11807090, 14972559, 15837193, 15843380, 17110335, 17419986, 17480229, 17718912, 18378775, 20362450, 20419782, 20530684, 20798132, 22621333, 22836368, 23301080, 23410205, 23494566, 23727417, 24136233, 24143279, 24381593, 24536047, 24630986, 24651440, 24906315, 24910099, 25174607, 25301733, 25344910, 25435947, 25609063, 25733813, 26658951, 27170181, 27390173, 27669826, 28264028, 28723571, 29071385, 29337271, 30344937, 30449668, 30482772, 30754676, 30871385, 31979075, 32440210, 32548115, 33357450, 33363163, 33796458, 33805672, 9552418, 17145710]
4. CDK7 (Cyclin-dependent kinase 7) activates [this gene product] [ACSN, DIP, HINT, HPRD, HPRD-phos, PhosphoNetworks, PhosphoPoint, PhosphoSite, REACH, RLIMS-P, SIGNOR, SPIKE, Sparser, Wang, dbPTM, iPTMnet, phosphoELM; PMID 11900249, 12459251, 12648680, 12814430, 15703371, 16697054, 17386261, 17884153, 19667075, 19809470, 19847258, 7533895, 7799941, 16327805, 11113184, 20360007, 16565220, 17924679, 18452278, 18669648, 18691976, 18767875, 19651622, 19664995, 20068231, 7944411, 8344251, 10913154, 12663041, 14988404, 1532335, 15868411, 17554681, 1833185, 19158392, 21900495, 25849598, 26881937, 31429764, 33574676, 33657372, 34370741, 34489572, 8441405, 19707596, 20347419, 21468563, 21778139, 22263797, 22425727, 24970150, 27303922, 27908669, 29435156, 29793495, 31979075, 33281346, 7819276, 8548828, 18220336, 19369195, 19690332]
5. ERBB2 (Receptor tyrosine-protein kinase erbB-2) inhibits [this gene product] [HPRD, PhosphoSite, REACH, RLIMS-P, SIGNOR, SPIKE, Sparser, iPTMnet, phosphoELM; PMID 10504341, 10770932, 11322924, 11782384, 11836499, 12110582, 12384528, 12766774, 14681223, 14767478, 14987992, 15136770, 15141014, 15296723, 15350223, 15582998, 15940258, 16546994, 17276342, 17396146, 17409144, 17466629, 17466630, 17938195, 18393321, 18469858, 1850698, 18927589, 19276355, 19683496, 19858290, 19933706, 20368335, 20372791, 20530684, 24391510, 24910099, 25744022, 25994202, 26673326, 27889260, 29088738, 34773074, 34799355, 7743995, 7841526, 8428596, 8662825, 9268380, 12049736, 16203655, 19861462, 20144215, 28335434]
6. CCNB1 (G2/mitotic-specific cyclin-B1) activates [this gene product] [BioGRID, CancerCellMap, Cui2007, DIP, HINT, HPRD, InnateDB, IntAct, SPIKE, Wang; PMID 12397081, 15582998, 16784539, 17242184, 18799590, 20228808, 20367638, 24508230, 2570636, 34224728, 11331587, 10362260, 10973963, 17283331, 1833185, 24358021, 12612082, 18408765, 19879842, 23543736, 23799914, 25852190, 25864384, 26496610, 27626412, 28005359, 30472117, 32707033, 33037310, 33961781, 34290405, 35271311, 7799941, 8070405, 8397207, 8463339, 9001210, 9515786, 17145710]
7. LYN (Tyrosine-protein kinase Lyn) acts on [this gene product] [BioGRID, HINT, HPRD, HPRD-phos, PhosphoPoint, PhosphoSite, REACH, RLIMS-P, iPTMnet, phosphoELM; PMID 8910336, 8051175, 8626437, 10564259, 16497976, 17016520, 18452278, 18669648, 18691976, 19413330, 19415658, 19651622, 19901323, 20058876, 20068231, 8084605, 12186947, 15592455, 15964826, 16083285, 7743995, 8428596, 9001210, 9268380, 96108162, 7530044]
8. CDC25C (M-phase inducer phosphatase 3) activates or inhibits [this gene product] [BioGRID, CancerCellMap, Cui2007, DEPOD, HINT, HPRD, HPRD-phos, IntAct, REACH, Reactome, SIGNOR, SPIKE, Sparser, Wang; PMID 10864927, 18272572, 12036951, 1312880, 17349584, 23567337, 27880917, 11836499, 8440392, 9141461, 9268380, 9585407, 9733650, 8119945, 10913154, 12007436, 19574738, 28264028, 32518522, 17634129, 24643073, 16189514]
9. CDKN1A (Cyclin-dependent kinase inhibitor 1) inhibits [this gene product] [Cui2007, HINT, HPRD, IntAct, Lit-BM-17, REACH, RLIMS-P, SIGNOR, SPIKE, Wang; PMID 23543736, 24218572, 26496610, 30833792, 32707033, 33961781, 9467962, 17679094, 21308745, 23602568, 26186194, 12973835, 24391984, 28239299, 33255251, 15340381, 15077146]
10. CKS1B (Cyclin-dependent kinases regulatory subunit 1) activates [this gene product] [BioGRID, DIP, HINT, IntAct, Lit-BM-17, SPIKE; PMID 9774639, 7809159, 19786724, 25852190, 25864384, 26496610, 32707033, 33961781, 34290405, 25416956, 18471975, 23602568, 26186194, 20015071, 16189514, 9276444]
11. CCNH (Cyclin-H) activates [this gene product] [ACSN, Sparser, Wang; PMID 11900249, 12459251, 12648680, 12814430, 15703371, 16697054, 17386261, 17884153, 19667075, 19809470, 19847258, 7533895, 7799941, 29793495]
12. MNAT1 (CDK-activating kinase assembly factor MAT1) activates [this gene product] [ACSN, Wang; PMID 11900249, 12459251, 12648680, 12814430, 15703371, 16697054, 17386261, 17884153, 19667075, 19809470, 19847258, 7533895, 7799941]
13. [this gene product] ([this gene product]) acts on [this gene product] [BioGRID, HINT, HPRD, HPRD-phos, NetPath, iPTMnet; PMID 33248025, 25864384, 30472117, 15592455, 16497976, 17016520, 18691976, 19413330, 19901323, 20068231, 17192257, 10542199]
14. CDC25B (M-phase inducer phosphatase 2) activates [this gene product] [DEPOD, HPRD, KEGG, NCI-PID, Reactome, SIGNOR, SPIKE, Wang; PMID 8440392, 8617791, 12107172, 9141461, 9268380, 9585407, 9733650, 15350223, 25384584, 7880537, 9281587]
15. CHEK1 (Serine/threonine-protein kinase Chk1) acts on [this gene product] [PhosphoSite, REACH, RLIMS-P, Sparser, iPTMnet; PMID 19546241, 20053762, 21179472, 22192883, 23874958, 24505404, 25448276, 25994202, 27038604, 33072738]
16. CDC25A (M-phase inducer phosphatase 1) activates [this gene product] [DEPOD, ELM, HPRD, KEGG, REACH, Reactome, SIGNOR, SPIKE, Wang; PMID 1825803, 1828290, 1913817, 8617791, 12411508, 10454565, 18794133, 19364923, 20360007]
17. CCNA2 (Cyclin-A2) activates [this gene product] [BioGRID, Cui2007, DIP, HINT, HPRD, SPIKE, Wang; PMID 8423786, 1833185, 25852190, 26496610, 32707033, 33961781, 10924145, 17145710]
18. CDKN1B (Cyclin-dependent kinase inhibitor 1B) inhibits [this gene product] [HINT, IntAct, REACH, SIGNOR; PMID 23543736, 24358021, 31822694, 32707033, 33961781, 34591612, 30086426, 15340381]
19. GADD45A (Growth arrest and DNA damage-inducible protein GADD45 alpha) inhibits [this gene product] [BioGRID, Cui2007, DIP, HINT, HPRD, SIGNOR, SPIKE, Wang; PMID 12124778, 18942077, 10362260, 10973963, 10747892, 15644315, 16772293, 16189514]
20. DDR1 (Epithelial discoidin domain-containing receptor 1) acts on [this gene product] [dbPTM; PMID 16565220, 17924679, 18220336, 18691976, 19369195, 19690332, 20360007]
21. CDC14A (Dual specificity protein phosphatase CDC14A) acts on [this gene product] [ACSN; PMID 15279786, 17303408, 17660363, 18590585, 20144767, 7575488]
22. CSNK2A1 (Casein kinase II subunit alpha) activates [this gene product] [BioGRID, HINT, HPRD, HPRD-phos, PhosphoNetworks, PhosphoPoint, PhosphoSite, RLIMS-P, SIGNOR, iPTMnet, phosphoELM; PMID 1400350, 16371510, 18691976, 7592773, 15788687, 10998356]
23. FOXM1 (Forkhead box protein M1) activates [this gene product] [HINT, HPRD, InnateDB, SPIKE, Wang; PMID 15024056, 19737929, 10567581, 12221098, 12867420, 16955137]
24. TP53 (Cellular tumor antigen p53) activates [this gene product] [BioGRID, DIP, ELM, HPRD, KEGG, REACH, SPIKE; PMID 11327730, 9467949, 2141171, 15529313, 16713569]
25. E2F1 (Transcription factor E2F1) activates [this gene product] [ACSN, HPRD, SPIKE, Wang; PMID 15510213, 8087847, 18319725, 20224733]
26. LATS1 (Serine/threonine-protein kinase LATS1) acts on [this gene product] [BioGRID, HINT, HPRD, IntAct, Lit-BM-17, PhosphoPoint, SPIKE; PMID 12372621, 25218637, 9988268, 17145710]
27. MYT1L (Myelin transcription factor 1-like protein) acts on [this gene product] [PhosphoSite; PMID 12912980, 16083285, 9001210, 9268380]
28. CDC6 (DNA replication factor CDC6) acts on [this gene product] [HINT, REACH; PMID 10339564, 21041660, 19440053]
29. E2F3 (Transcription factor E2F3) activates [this gene product] [ACSN, SPIKE, Wang; PMID 10733529, 15510213, 18319725]
30. GADD45B (Growth arrest and DNA damage-inducible protein GADD45 beta) inhibits [this gene product] [DIP, HINT, HPRD, Wang; PMID 10973963, 12124778, 27626412]
31. GADD45G (Growth arrest and DNA damage-inducible protein GADD45 gamma) inhibits [this gene product] [DIP, HINT, HPRD, SPIKE, Wang; PMID 10973963, 12124778, 16713569]
32. NPM1 (Nucleophosmin) activates [this gene product] [ELM, HPRD, SIGNOR, Wang; PMID 12058066, 11278991, 19933706]
33. RGCC (Regulator of cell cycle RGCC) activates [this gene product] [HINT, HPRD, REACH, SIGNOR; PMID 11687586, 19162005, 30280101]
34. E2F2 (Transcription factor E2F2) activates [this gene product] [ACSN, SPIKE, Wang; PMID 15510213, 18319725]
35. E2F4 (Transcription factor E2F4) inhibits [this gene product] [ACSN, SPIKE, Wang; PMID 15510213, 16135806]
36. E2F6 (Transcription factor E2F6) activates [this gene product] [ACSN, SPIKE; PMID 12771133, 18319725]
37. EIF2AK2 (Interferon-induced, double-stranded RNA-activated protein kinase) inhibits [this gene product] [HPRD, PhosphoSite, REACH, RLIMS-P, SIGNOR, Sparser, iPTMnet; PMID 20395957, 25149538]
38. FZR1 (Fizzy-related protein homolog) inhibits [this gene product] [HINT, Wang; PMID 20581839, 33961781]
39. GSK3B (Glycogen synthase kinase-3 beta) inhibits [this gene product] [SPIKE; PMID 17359287, 9832503]
40. PIN1 (Peptidyl-prolyl cis-trans isomerase NIMA-interacting 1) inhibits [this gene product] [HPRD, SPIKE, Wang; PMID 11774038, 16713569]
41. RPS6KB1 (Ribosomal protein S6 kinase beta-1) acts on [this gene product] [HPRD, PhosphoPoint; PMID 12586835, 9271440]
42. WEE2 (Wee1-like protein kinase 2) inhibits [this gene product] [KEGG, REACH, RLIMS-P, SIGNOR, Wang; PMID 11029659, 22621333]
43. CCNO (Cyclin-O) activates [this gene product] [SIGNOR; PMID 37197505]
44. CDK5RAP3 (CDK5 regulatory subunit-associated protein 3) activates [this gene product] [SPIKE, Wang; PMID 19223857]
45. CSNK2A1+CSNK2B complex acts on [this gene product] [SPIKE; PMID 12396231]
46. CSNK2A2 (Casein kinase II subunit alpha') acts on [this gene product] [HPRD, PhosphoPoint, PhosphoSite, phosphoELM; PMID 1400350]
47. CTDP1 (RNA polymerase II subunit A C-terminal domain phosphatase) inhibits [this gene product] [SIGNOR; PMID 26653855]
48. DCK (Deoxycytidine kinase) inhibits [this gene product] [SIGNOR; PMID 22850745]
49. EIF4G2 (Eukaryotic translation initiation factor 4 gamma 2) activates [this gene product] [SPIKE; PMID 18450493]
50. MAPK1 (Mitogen-activated protein kinase 1) inhibits [this gene product] [SPIKE; PMID 17205132]
51. MYBL2 (Myb-related protein B) activates [this gene product] [SPIKE, Wang; PMID 15510213]
52. NFYA+NFYB+NFYC complex activates (majority of sources) or inhibits [this gene product] [SPIKE; PMID 11096075]
53. PPP2CA (Serine/threonine-protein phosphatase 2A catalytic subunit alpha isoform) acts on [this gene product] [DEPOD; PMID 1846321]
54. PPP2CB (Serine/threonine-protein phosphatase 2A catalytic subunit beta isoform) acts on [this gene product] [DEPOD; PMID 1846321]
55. PPP4C (Serine/threonine-protein phosphatase 4 catalytic subunit) inhibits [this gene product] [SIGNOR; PMID 18347064]
56. SRC (Proto-oncogene tyrosine-protein kinase Src) acts on [this gene product] [HPRD, NetworKIN, PhosphoSite, iPTMnet, phosphoELM; PMID 17570479]
57. Signalling regulators without a cited paper, each activates (majority of sources) or inhibits [this gene product]: AKT3 [KEGG]
58. Signalling regulators without a cited paper, each inhibits [this gene product]: ANAPC1, ANAPC10, ANAPC11, ANAPC13, ANAPC2, ANAPC4, ANAPC5, ANAPC7, CDC16, CDC23, CDC26, CDC27, PLD1, RBL1, RBL2, TFDP2 [Wang]; MIR17HG, TFAP4 [KEGG]; PPP2CA+PPP2CB+PPP2R1A+PPP2R1B+PPP2R5A+PPP2R5B+PPP2R5C+PPP2R5D+PPP2R5E+SGO1 [KEGG-MEDICUS]
59. Signalling regulators without a cited paper, each activates [this gene product]: BLM, CCNT1, FOS, JUN, PLK1, PTPN6, RASGRF1, SMURF1, SPDYA, SPDYC, STK11, TFDP1, TRIM25, YWHAH [Wang]; TAS2R38 [Cui2007, Wang]
60. Signalling regulators without a cited paper, each acts on [this gene product]: MAP3K8 [HPRD, PhosphoSite, iPTMnet, phosphoELM]
61. TP53 (Cellular tumor antigen p53) represses transcription of [this gene product] [DoRothEA-A, ExTRI, GEREDB, HTRI, HTRIdb, KEGG, NTNU.Curated, PAZAR, TRRUST, DoRothEA confidence A; PMID 10514438, 10825186, 11032828, 11313928, 11593387, 12874009, 12889596, 16807237, 17942917, 19067706, 19472317, 19861536, 20395210, 8270002, 9275177]
62. E2F1 (Transcription factor E2F1) induces transcription of [this gene product] [ARACNe-GTEx, DoRothEA-A, ENCODE-proximal, ExTRI, NTNU.Curated, PAZAR, RegNetwork, SIGNOR, TFactS, TRED, TRRUST, DoRothEA confidence A; PMID 11799067, 12629169, 12760745, 14618416, 15510213, 17108174, 7623816, 8137237]
63. E2F4 (Transcription factor E2F4) induces transcription of [this gene product] [DoRothEA-A, ENCODE-proximal, ExTRI, HTRI, HTRIdb, NTNU.Curated, PAZAR, ReMap, RegNetwork, TFactS, TRED, DoRothEA confidence A; PMID 11032828, 11799067, 15510213, 17121828, 17531812, 17671431]
64. MYC (Myc proto-oncogene protein) induces transcription of [this gene product] [ExTRI, GEREDB, TFactS; PMID 11085504, 18802399, 2237430, 8065306]
65. TP73 (Tumor protein p73) represses transcription of [this gene product] [DoRothEA-A, ExTRI, GEREDB, HTRI, HTRIdb, NTNU.Curated, TRRUST, DoRothEA confidence A; PMID 11593387, 19067706, 19861536]
66. E2F3 (Transcription factor E2F3) induces transcription of [this gene product] [ExTRI, NTNU.Curated, TRRUST, DoRothEA confidence D; PMID 15510213, 16909110]
67. ETS2 (Protein C-ets-2) induces transcription of [this gene product] [DoRothEA-A, PAZAR, RegNetwork, TRED, TRRUST, DoRothEA confidence A; PMID 12760745, 7867724]
68. ETV3 (ETS translocation variant 3) represses transcription of [this gene product] [ExTRI, GOA, NTNU.Curated; PMID 12007404, 17525531]
69. MYB (Transcriptional activator Myb) induces transcription of [this gene product] [ARACNe-GTEx, ExTRI, NTNU.Curated, RegNetwork, TRED, DoRothEA confidence D; PMID 8270002, 8420994]
70. SMAD7 (SMAD family member 7) represses transcription of [this gene product] [ExTRI, GEREDB, TFactS, TRRUST; PMID 11180003, 15023526]
71. TP63 (Tumor protein 63) represses transcription of [this gene product] [ARACNe-GTEx, ExTRI, HTRI, HTRIdb, NTNU.Curated, DoRothEA confidence D; PMID 11593387, 19861536]
72. ARID3A (AT-rich interactive domain-containing protein 3A) induces transcription of [this gene product] [TRRUST, DoRothEA confidence D; PMID 23659165]
73. E2F2 (Transcription factor E2F2) induces transcription of [this gene product] [ExTRI, NTNU.Curated; PMID 15510213]
74. ERF (ETS domain-containing transcription factor ERF) represses transcription of [this gene product] [ExTRI, GEREDB, NTNU.Curated; PMID 17525531]
75. ESR1 (Estrogen receptor) regulates transcription of [this gene product] [HTRIdb; PMID 18414489]
76. FOXP3 (Forkhead box protein P3) regulates transcription of [this gene product] [HTRIdb; PMID 20554955]
77. HCFC1 (Host cell factor 1) induces transcription of [this gene product] [GOA; PMID 23629655]
78. IRF1 (Interferon regulatory factor 1) represses transcription of [this gene product] [TRRUST, DoRothEA confidence D; PMID 22200613]
79. KDM2B (Lysine-specific demethylase 2B) represses transcription of [this gene product] [SIGNOR; PMID 25533466]
80. KLF5 (Krueppel-like factor 5) induces transcription of [this gene product] [ExTRI, NTNU.Curated; PMID 17178721]
81. KMT2E (Histone reader KMT2E) induces transcription of [this gene product] [GOA; PMID 23629655]
82. NANOG (Homeobox protein NANOG) induces transcription of [this gene product] [NTNU.Curated; PMID 22378194]
83. PTTG1 (Securin) induces transcription of [this gene product] [TRRUST; PMID 22475756]
84. RB1 (Retinoblastoma-associated protein) induces transcription of [this gene product] [TRRUST; PMID 8270002]
85. SP1 (Transcription factor Sp1) induces transcription of [this gene product] [ExTRI, RegNetwork, TFactS, TRED, TRRD, DoRothEA confidence A; PMID 8270002]
86. TFDP1 (Transcription factor Dp-1) induces transcription of [this gene product] [ARACNe-GTEx, SIGNOR, TRRUST, DoRothEA confidence A; PMID 14618416]
87. ZNF331 (Zinc finger protein 331) represses transcription of [this gene product] [ExTRI, NTNU.Curated; PMID 20395210]
88. Transcription factors without a cited paper, each regulates transcription of [this gene product]: FOXM1 [ARACNe-GTEx, ReMap, TFe, DoRothEA confidence A]; NFYB [HOCOMOCO, IntAct, JASPAR, DoRothEA confidence C]
89. hsa-miR-125b targets the mRNA of [this gene product] [miRTarBase; PMID 33859745]
90. hsa-miR-24-3p targets the mRNA of [this gene product] [miR2Disease, miRTarBase, miRecords; PMID 19748357]
91. hsa-miR-302a-3p targets the mRNA of [this gene product] [miRTarBase; PMID 24333727]
92. hsa-miR-31 targets the mRNA of [this gene product] [miRTarBase; PMID 23233736]
93. hsa-miR-365b-3p targets the mRNA of [this gene product] [ncRDeathDB; PMID 23660406]
94. hsa-miR-663a targets the mRNA of [this gene product] [miRTarBase; PMID 20514450]
95. microRNAs without a cited paper, each targets the mRNA of [this gene product]: hsa-miR-16 [miR2Disease]
96. 16156006 inhibits [this gene product] [SIGNOR; PMID 20068082]
97. 6918852 inhibits [this gene product] [SIGNOR; PMID 22037378]
98. Small molecules without a cited paper, each acts on [this gene product]: 9931954 [CancerDrugsDB]
99. Phosphorylation at Tyr4 by EIF2AK2 [HPRD, PhosphoSite, REACH, RLIMS-P, SIGNOR, Sparser; PMID 20395957, 25149538]
100. Dephosphorylation at Thr14 by CDC25C [DEPOD, HPRD, SIGNOR; PMID 1312880, 11836499, 8440392, 9141461, 9268380, 9585407, 9733650, 10913154, 17634129, 19574738]; CDC25A [DEPOD, SIGNOR; PMID 1825803, 1828290, 1913817, 8617791, 10454565]; CDC25B [DEPOD, SIGNOR; PMID 8440392, 8617791, 25384584]
101. Phosphorylation at Thr14 by MYT1 [HPRD, KEA, PhosphoSite, REACH, RLIMS-P, Sparser, phosphoELM; PMID 18452278, 18669648, 18691976, 19413330, 19415658, 19651622, 19901323, 20068230, 20068231, 9001210, 9268380, 12912980, 16083285, 10209160, 11202906, 11730318, 11807090, 14972559, 15843380, 17110335, 17419986, 17718912, 18378775, 20362450, 20419782, 20530684, 20798132, 22621333, 22836368, 23301080, 23410205, 23494566, 23727417, 24136233, 24143279, 24536047, 24630986, 24651440, 24906315, 24910099, 25301733, 25435947, 25609063, 25733813, 26658951, 27170181, 27669826, 28264028, 28723571, 29071385, 29337271, 30449668, 30482772, 30871385, 32440210, 32548115, 33357450, 33363163, 33796458, 33805672, 9552418]; PKMYT1 [HPRD, KEA, PhosphoSite, REACH, RLIMS-P, Reactome, SIGNOR, Sparser, dbPTM, phosphoELM; PMID 18452278, 18669648, 18691976, 19413330, 19415658, 19651622, 19901323, 20068230, 20068231, 9001210, 9268380, 12912980, 10209160, 11202906, 11730318, 11807090, 12049736, 14972559, 15843380, 20362450, 20419782, 20798132, 22494620, 23166842, 23410205, 23494566, 24536047, 24630986, 24651440, 24906315, 25435947, 25609063, 25849598, 26131711, 26899266, 28539822, 28723571, 29071385, 29168755, 30482772, 30871385, 32440210, 32508972, 33363163, 33805672, 9552418, 16083285, 17192257, 17487921, 19369195, 19690332, 20360007, 7569953]; MYT1L [KEA; PMID 12912980, 16083285, 9001210, 9268380]; CDC25C [Reactome, SIGNOR; PMID 10913154, 19574738]; CDC25A [Reactome, SIGNOR; PMID 10454565]
102. Dephosphorylation at Tyr15 by CDC25C [DEPOD, HPRD, SIGNOR; PMID 1312880, 11836499, 8440392, 9141461, 9268380, 9585407, 9733650, 10913154, 19574738, 24643073]; CDC25A [DEPOD, SIGNOR; PMID 1825803, 1828290, 1913817, 8617791, 10454565]; CDC25B [DEPOD, SIGNOR; PMID 8440392, 8617791, 25384584]
103. Phosphorylation at Tyr15 by WEE1 [HPRD, KEA, NCI-PID, PhosphoNetworks, PhosphoSite, REACH, RLIMS-P, Reactome, SIGNOR, Sparser, phosphoELM; PMID 10564259, 16497976, 17016520, 18452278, 18669648, 18691976, 19413330, 19415658, 19651622, 19901323, 20058876, 20068231, 8084605, 12186947, 15592455, 15964826, 16083285, 17192257, 7743995, 8428596, 8578591, 9001210, 9268380, 96108162, 10209262, 10214922, 10896159, 11063929, 11202906, 11527575, 11730318, 11751453, 11807090, 1384126, 14972559, 15335752, 15350223, 15629716, 15837193, 16085357, 16096060, 17110335, 17419986, 17480229, 17718912, 18378775, 18385244, 19305423, 19821025, 20347419, 20406171, 20465818, 20498628, 20530684, 20609246, 20813250, 21660227, 22072567, 22084378, 22112940, 22494620, 22546375, 22770610, 23051732, 23166842, 23410205, 23494566, 23537585, 23727417, 23741412, 23780887, 24136233, 24143279, 24415942, 24536047, 24630986, 24651440, 24666614, 24716182, 24906315, 24910099, 24927813, 24970150, 25174607, 25283841, 25301733, 25344910, 25361894, 25458954, 25492408, 25609063, 25733813, 25774168, 25849598, 25914884, 25940704, 26006103, 26025928, 26057002, 26081366, 26131711, 26658951, 26804466, 26899266, 26946228, 27067599, 27196765, 27196784, 27532275, 27669826, 27690219, 27878946, 28126323, 28264028, 28396830, 28539822, 28723571, 28928160, 28984489, 29044141, 29071385, 29168755, 29217775, 29337271, 29500418, 29735549, 29883531, 29930204, 30344937, 30400903, 30449668, 30482772, 30754676, 30755439, 30871385, 30872646, 31347653, 31427973, 31835586, 31836849, 31979075, 32144855, 32183020, 32351703, 32440210, 32493932, 32548115, 32610611, 32637030, 33008060, 33320980, 33335095, 33349623, 33672917, 33779025, 33796458, 33805672, 33842483, 33928091, 34359636, 7749193, 7774574, 8548828, 8972180, 9552418]; PKMYT1 [HPRD, KEA, PhosphoSite, REACH, SIGNOR, Sparser, dbPTM, phosphoELM; PMID 16497976, 17016520, 18452278, 18669648, 18691976, 19413330, 19415658, 19651622, 19901323, 20058876, 20068231, 8084605, 10564259, 12186947, 15592455, 15964826, 16083285, 7743995, 8428596, 9001210, 9268380, 96108162, 11202906, 11730318, 11807090, 14972559, 15843380, 17480229, 20362450, 20419782, 20798132, 22494620, 23410205, 23494566, 24381593, 24536047, 24630986, 24651440, 24906315, 25174607, 25344910, 25435947, 25609063, 25849598, 26899266, 28539822, 28723571, 29071385, 29168755, 30344937, 30482772, 30754676, 30871385, 31979075, 32440210, 32508972, 33363163, 33805672, 9552418, 15951569, 17192257, 17487921, 18083107, 19369195, 19534553, 19690332, 19917613, 20360007, 7569953]; LYN [HPRD, KEA, PhosphoSite, REACH, RLIMS-P, phosphoELM; PMID 10564259, 16497976, 17016520, 18452278, 18669648, 18691976, 19413330, 19415658, 19651622, 19901323, 20058876, 20068231, 8084605, 12186947, 15592455, 15964826, 16083285, 7743995, 8428596, 9001210, 9268380, 96108162, 7530044]; CDC25C [REACH, Reactome, SIGNOR, Sparser; PMID 10913154, 12007436, 19574738, 28264028, 32518522]; ERBB2 [HPRD, PhosphoSite, REACH, RLIMS-P, SIGNOR, Sparser, phosphoELM; PMID 12049736, 16203655, 19861462, 20144215, 28335434]; CDC25A [REACH, Reactome, SIGNOR; PMID 10454565, 18794133]; WEE2 [RLIMS-P, SIGNOR; PMID 11029659]; SRC [HPRD, KEA, PhosphoSite, phosphoELM; PMID 17570479]
104. Phosphorylation at Tyr19 by [this gene product] [HPRD, KEA, PhosphoSite, phosphoELM; PMID 15592455, 16497976, 17016520, 18691976, 19413330, 19901323, 20068231, 17192257]
105. Phosphorylation at Ser39 by CSNK2A1 [HPRD, KEA, PhosphoNetworks, PhosphoSite, RLIMS-P, SIGNOR, phosphoELM; PMID 1400350, 18691976, 10998356, 15788687]; CSNK2A2 [HPRD, KEA, PhosphoSite, phosphoELM; PMID 1400350]
106. Phosphorylation at Thr161 by CDK7 [HPRD, KEA, PhosphoSite, REACH, RLIMS-P, SIGNOR, Sparser, dbPTM, phosphoELM; PMID 16565220, 17924679, 18452278, 18669648, 18691976, 18767875, 19651622, 19664995, 20068231, 7944411, 8344251, 19707596, 20347419, 20360007, 21468563, 21778139, 21900495, 22263797, 22425727, 24970150, 27303922, 27908669, 29435156, 29793495, 31979075, 33281346, 7819276, 8548828, 18220336, 19369195, 19690332]; DDR1 [dbPTM; PMID 16565220, 17924679, 18220336, 18691976, 19369195, 19690332, 20360007]; MAP3K8 [HPRD, PhosphoSite, phosphoELM]
107. Phosphorylation at Ser208 by CHEK1 [PhosphoSite]
108. Binding partners, no direction known: CCNB3 [KEGG, Wang]; CREB3 [KEGG]; EPHB2 [KEGG]; FOXO3 [KEGG]; FOXO6 [KEGG]; HES1 [KEGG]; HEY1 [KEGG]; MAPK1 [KEGG]; PPP1CC [Lit-BM-17, SPIKE; PMID 17274640, 17145710]; PPP2R1A [HPRD, Wang; PMID 17540176]; RABGAP1L [KEGG]; RABGAP1L [KEGG]; SMAD2 [KEGG]

Intercellular roles and location: intracellular, receptor
SIGNOR pathways: Acute Myeloid Leukemia; YAP/TAZ regulation
NetPath pathways: Androgen receptor (AR); Epidermal growth factor receptor (EGFR); Fibroblast growth factor-1 (FGF1); Hedgehog; T Cell Receptor (TCR); Transforming growth factor beta (TGF-beta) receptor

Target: CDK1
Identifier: P06493
Protein name: Cyclin-dependent kinase 1